MNXR111865: R08313

Reaction: H(+) + carbamazepine + O2 + NADPH = NADP(+) + 3-Hydroxycarbamazepine + H2O
Mass and charge balanced.
Compounds:
- H(+) (MNXM1; mnx:PROTON), H, charge 1, SMILES [H+]
- carbamazepine (MNXM5653; chebi:3387), C15H12N2O, charge 0, SMILES NC(=O)N1C2=C(C=CC=C2)C=CC2=C1C=CC=C2
- O2 (MNXM735438; chebi:15379), O2, charge 0, SMILES O=O
- NADPH (MNXM738702; chebi:57783), C21H26N7O17P3, charge -4, SMILES NC(=O)C1=CN([C@@H]2O[C@H](COP(=O)([O-])OP(=O)([O-])OC[C@H]3O[C@@H](N4C=NC5=C4N=CN=C5N)[C@H](OP(=O)([O-])[O-])[C@@H]3O)[C@@H](O)[C@H]2O)C=CC1
- NADP(+) (MNXM5; chebi:58349), C21H25N7O17P3, charge -3, SMILES NC(=O)C1=CC=C[N+]([C@@H]2O[C@H](COP(=O)([O-])OP(=O)([O-])OC[C@H]3O[C@@H](N4C=NC5=C4N=CN=C5N)[C@H](OP(=O)([O-])[O-])[C@@H]3O)[C@@H](O)[C@H]2O)=C1
- 3-Hydroxycarbamazepine (MNXM6810; chebi:80597), C15H12N2O2, charge 0, SMILES NC(=O)N1C2=C(C=CC=C2)C=CC2=C1C=C(O)C=C2
- H2O (WATER; mnx:WATER), H2O, charge 0, SMILES [H]O[H]
EC numbers: 1.14.14.-; 1.14.14.1 (unspecific monooxygenase)

The same reaction in each source database:
- KEGG R08313: Carbamazepine + NADPH + H+ + Oxygen <=> 3-Hydroxycarbamazepine + NADP+ + H2O
- ModelSEED rxn11841 (R08313): NADPH + O2 + H+ + Carbamazepine = H2O + NADP + 3-Hydroxycarbamazepine
